Possible Homo sapiens genes, matched automatically to the figure's text: CCL5, FGF21, STAT3, EGF
Possible Mus musculus genes, matched automatically to the figure's text: Ccl5, Fgf21, Stat3, Egf

Caption: . Diagrammatic presentation of the activation of the STAT3-SOCS3 signaling pathway and inhibition of CXCR4/CCL5 interaction by FGF21 in HE-induced mice. The activation of CXCR4/CCL5 in liver damage stimulates Kupffer cells and activated HSCs to secrete TGFβ, IL-1, IL-6, and RANTES, subsequently leading to the stimulation and acceleration of persistent inflammation and fibrosis. This enhances excessive extracellular matrix (ECM) deposition in the hepatocytes. Also, myofibroblast secretes excess Col1 and elastin into the ECM, resulting in the formation of fibrosis. Proinflammatory cytokines and chemokines also cross the blood-brain barrier to cause neuroinflammation in the brain resulting in cognitive and neurological dysfunction in acute hepatic encephalopathy (AHE). However, FGF21 blocks the activation of CXCR4/CCL5 and associated pathway resulting in the rapid resolution of fibrosis and inflammation culminating in the restoration of cognitive and neurological dysfunction in HE. Synergistically, FGF21 also upregulates the expression of IL-10 thereby activating STAT3. This leads to the stimulation of SOCS3 to prolong the expression of anti-inflammatory response through the secretion of TGFβ1 and EGF. These facilitate the induction of apoptosis in the Kupffer cells and myofibroblast and increase autophagy of the lipid droplets in the damaged hepatocytes. SOCS3 inhibits IL-6 to block the JAK-STAT3 signaling pathway. TGFβ1 also stimulates PPARγ-mediated degradation of activated HSCs to restore normal hepatocytes in HE-induced mice as seen in the H&E staining of hepatocytes of the HE mice treated with FGF21.
Paper: Fibroblast Growth Factor–21 ameliorates hepatic encephalopathy by activating the STAT3-SOCS3 pathway to inhibit activated hepatic stellate cells. Yeboah Kwaku Opoku, et al. EXCLI J. 2020;19:567-581. PMC7257252, F5
Pathway figure: Fibroblast Growth Factor–21 ameliorates hepatic encephalopathy by activating the STAT3-SOCS3 pathway to inhibit activated hepatic stellate cells
